3-(4-dimethylamino-naphthalen-1-ylmethylene)-1,3-dihydro-indol-2-one
organism not stated, Comparative Toxicogenomics Database, MeSH C441602

3-(4-dimethylamino-naphthalen-1-ylmethylene)-1,3-dihydro-indol-2-one results in decreased activity of protein:
- EGFR, IGF1R (PMID 15386354)
- FLT4 (PMID 11683876)
